Phenylacetate Metabolism
Source: PathBank, through Pathway Commons. Organism: Homo sapiens.
These relations were computed from reaction records, so a cited paper may support only one of the underlying steps.

Relations between its molecules:
- ACSM1 catalyses a step that precedes the step catalysed by GLYAT [PMID 931988, 7802672, 10434065, 11470804, 12616642].
- ACSM2B catalyses a step that precedes the step catalysed by GLYAT [PMID 931988, 3705620, 5862532, 7802672, 10434065, 11470804 and 1 more].
- GLYAT catalyses a step that precedes the step catalysed by ACSM1 [PMID 657530, 931988, 3297476, 3705620, 3707752, 7802672 and 6 more]; ACSM2B [PMID 931988, 3705620, 5862532, 7802672, 10434065, 11470804 and 1 more].
- Each of Coenzyme A, phenylacetic acid is consumed under control of ACSM1, ACSM2B.
- Each of phenylacetyl-CoA, L-glutamine is consumed under control of GLYAT.
- Each of Coenzyme A, phenylacetic acid is used to produce adenosine 5'-monophosphate, phenylacetyl-CoA.
- Each of phenylacetyl-CoA, L-glutamine is used to produce Coenzyme A, N(2)-phenylacetyl-L-glutamine.
- ACSM1 controls production of phenylacetyl-CoA; adenosine 5'-monophosphate [PMID 3297476, 11470804].
- ACSM2B controls production of adenosine 5'-monophosphate, phenylacetyl-CoA.
- GLYAT controls production of Coenzyme A, N(2)-phenylacetyl-L-glutamine.
- Coenzyme A reacts with phenylacetic acid.
- phenylacetyl-CoA reacts with L-glutamine.

Genes (3): ACSM1, ACSM2B, GLYAT
Small molecules (6): Coenzyme A; L-glutamine; N(2)-phenylacetyl-L-glutamine; adenosine 5'-monophosphate; phenylacetic acid; phenylacetyl-CoA